MNXR96057: Asparagine:Na+ symporter, chloroplast

Reaction: L-asparagine [side 1] + Na(+) [side 1] = L-asparagine [side 2] + Na(+) [side 2]
Mass and charge balanced. Transport between compartments.
Compounds:
- L-asparagine (MNXM1107821; chebi:58048), C4H8N2O3, charge 0, SMILES NC(=O)C[C@H]([NH3+])C(=O)[O-]
- Na(+) (MNXM27; chebi:29101), Na, charge 1, SMILES [Na+]

The same reaction in each source database:
- BiGG ASNNA1t_h (Asparagine:Na+ symporter, chloroplast): L-Asparagine [cytosol] + Sodium [cytosol] = Sodium [chloroplast] + L-Asparagine [chloroplast]
- BiGG ASNNA1t_m (Asparagine:Na+ symporter, mitochondrial): L-Asparagine [cytosol] + Sodium [cytosol] = L-Asparagine [mitochondrion] + Sodium [mitochondrion]
- BiGG ASNNA1tm (Asparagine/Na+ symporter, mitochondrial): L-Asparagine [mitochondrion] + H+ [mitochondrion] + Sodium [mitochondrion] = L-Asparagine [cytosol] + Sodium [cytosol]
- BiGG ASNt4 (L-asparagine transport in via sodium symport): L-Asparagine [cytosol] + Sodium [cytosol] = L-Asparagine [extracellular] + Sodium [extracellular]
- Rhea 71383: L-asparagine(in) + Na(+)(in) = L-asparagine(out) + Na(+)(out)
- ModelSEED rxn34491 (Asparagine/Na+ symporter, mitochondrial; Asparagine/Na+ symporter; R_ASNNA1tm): L-Asparagine [inside] + Na+ [inside] = L-Asparagine [outside] + Na+ [outside]
- VMH ASNt4: Sodium [extracellular] + L-asparagine [extracellular] => Sodium [cytosol] + L-asparagine [cytosol]
